SynGO synapse annotation of Exoc4
Organism: Rattus norvegicus
Type: Gene Ontology causal activity model
Rationale: Exoc4/Sec8 interacts with PDZ domain of SAP102 forming a complex with NMDARs. Double-labelling with SAP102 and Sec6-Sec8 showed colocalization associated with rough endoplasmic reticulum and other organelles in the soma, as well as with vesicles and presumptive tubulovesicular structures throughout the soma, neurites, growth cones, early synaptic contacts and post-synaptic densities.. Experimental description: M&M: Subcellular fractionation of seven (P7)- and thirty-five (P35)-day-old rat brain proteins was performed as described previously. The postembedding method has been described11,25. Postembedding immunogold labelling was performed on P2, P10 and adult rats

Annotated activities:
1. activity of Exoc4 [PMID 12738960]
   occurs in: postsynaptic density, intracellular component (part of Schaffer collateral - CA1 synapse) [PMID 12738960]

Gene products: Exoc4